A tailoring enzyme of natural product biosynthesis.

Organism: Streptomyces sp. CS149
Cluster: sipanmycin (MIBiG BGC0001452)
dTDP-4-dehydro-6-deoxyglucose aminotransferase

Reaction 1: other. dTDP-4-dehydro-6-deoxyglucose aminotransferase
  *OC1CC(O)C(N)C(C)O1 => *OC1CC(O)C(N(C)C)C(C)O1 (dTDP-4-dehydro-6-deoxyglucose aminotransferase) [intermediate]
  reaction SMARTS: [#6:1]1(-[#6:7])-[#6:2](-[#7:8])-[#6:3](-[#8:9])-[#6:4]-[#6:5](-[#8:10]-[*])-[#8:6]-1>>[#6:1]1(-[#6:7])-[#6:2](-[#7:8](-[#6])-[#6])-[#6:3](-[#8:9])-[#6:4]-[#6:5](-[#8:10]-[*])-[#8:6]-1
  evidence: Inference from genomic data and chemical structure; doi:10.1128/AEM.01462-18

References: doi:10.1128/AEM.01462-18

The enzyme is SipS13, Aminotransferase (MITE MITE0000371; uniprot A0A2P8B8B1, genpept PSK68976.1).